C1a-C1b:*-S4a:C1b-C1b
KEGG reaction class RC03318 (atom-type changes at the reaction centre, the different atoms and the matched atoms)

Substrate-product pairs
- Propanoyl-CoA / 3-Sulfinopropanoyl-CoA

Reactions
- 3-Sulfinopropanoyl-CoA + H2O <=> Propanoyl-CoA + Sulfite (R10974)
